acetyl-aspartyl-glutamyl-valyl-aspartal
Cricetulus griseus, Comparative Toxicogenomics Database, MeSH C099158

Interactions in context:
- acetyl-aspartyl-glutamyl-valyl-aspartal inhibits the reaction [Aclarubicin results in increased activity of CASP3 protein] (PMID 16215684)
- acetyl-aspartyl-glutamyl-valyl-aspartal inhibits the reaction [Doxorubicin results in increased activity of CASP3 protein] (PMID 16215684)
- acetyl-aspartyl-glutamyl-valyl-aspartal inhibits the reaction [Mitoxantrone results in increased activity of CASP3 protein] (PMID 16215684)
